MNXR152599: 2-hydroxy-3-keto-5-methylthiopentenyl-1-phosphate phosphatase

Reaction: 1,2-dihydroxy-5-(methylsulfanyl)pent-1-en-3-one (MNXM1369793) + phosphate (MNXM9) = 2-Hydroxy-3-keto-5-methylthiopentenyl-1-phosphate (MNXM735604) + H2O (WATER)
Not balanced or not checked.
Compounds:
- 1,2-dihydroxy-5-(methylsulfanyl)pent-1-en-3-one (MNXM1369793; chebi:49252), C6H10O3S, charge 0, SMILES CSCCC(=O)/C(O)=C/O
- phosphate (MNXM9; chebi:43474), HO4P, charge -2, SMILES [H]OP(=O)([O-])[O-]
- 2-Hydroxy-3-keto-5-methylthiopentenyl-1-phosphate (MNXM735604; biggM:hkmpp)
- H2O (WATER; mnx:WATER), H2O, charge 0, SMILES [H]O[H]
EC numbers: 3.1.3.77 (acireductone synthase); 3.1.3.87 (2-hydroxy-3-keto-5-methylthiopentenyl-1-phosphate phosphatase)

The same reaction in each source database:
- BiGG 2OH3K5MPPISO (2-hydroxy-3-keto-5-methylthiopentenyl-1-phosphate phosphatase): Phosphate + 1,2-Dihydroxy-5-(methylthio)pent-1-en-3-one = H2O H2O + 2-Hydroxy-3-keto-5-methylthiopentenyl-1-phosphate
